Enzyme: SGK2
Organism: Homo sapiens
Modification: phosphorylation
Protein name: Serine/threonine-protein kinase Sgk2

Substrates and sites (the sources may list a subunit or partner of the modifying enzyme):
1. BRAF: Ser365 [HPRD, KEA, PhosphoSite, phosphoELM; PMID 10869359, 11410590]
2. CARHSP1: Ser52 [HPRD, PhosphoSite, phosphoELM]
3. CREB1: Ser133 [HPRD, KEA, PhosphoSite, phosphoELM; PMID 11018520, 11160957, 11175347, 11698596, 11909979, 11969286, 12235136, 12356771, 15733869, 7958915, 8688081, 8887554, 9528766, 9687510, 9829964]
4. FOXO1: Thr24 [HPRD, KEA, PhosphoSite, phosphoELM; PMID 10358014, 11410590]; Ser256 [HPRD, KEA, PhosphoSite, phosphoELM; PMID 10358014, 11410590, 12560069]; Ser319 [HPRD, KEA, PhosphoSite, phosphoELM; PMID 10358014, 11410590]
5. FOXO3: Thr32 [HPRD, KEA, PhosphoSite, SIGNOR, phosphoELM; PMID 10102273, 11154281]; Ser253 [HPRD, KEA, PhosphoSite, SIGNOR, phosphoELM; PMID 10102273, 11154281]; Ser315 [HPRD, KEA, PhosphoSite, phosphoELM; PMID 11154281]
6. GSK3B: Ser21 [HPRD, KEA, PhosphoSite, phosphoELM; PMID 12054501]
7. HTT: Ser419 [HPRD, PhosphoSite, phosphoELM]
8. KCNJ1: Ser25 [KEA; PMID 12878206, 8621594]; Ser42 [KEA; PMID 12878206, 8621594]; Ser44 [HPRD, KEA, PhosphoSite, phosphoELM; PMID 12878206, 8621594]
9. LCP1: Ser5 [PhosphoSite, REACH; PMID 33618712]
10. MAP3K3: Ser166 [KEA; PMID 12392720, 12761204]; Ser197 [HPRD, KEA, PhosphoSite, phosphoELM; PMID 12392720, 12761204]; Ser337 [KEA; PMID 12392720, 12761204]; Ser368 [HPRD, KEA, PhosphoSite, phosphoELM; PMID 12392720, 12761204]
11. MDM2: Ser166 [PhosphoSite]
12. NDRG1: Thr328 [HPRD, PhosphoSite, phosphoELM]; Ser330 [HPRD, PhosphoSite, phosphoELM]; Thr346 [PhosphoSite, phosphoELM]
13. NDRG2: Thr330 [HPRD, KEA, PhosphoSite, phosphoELM; PMID 15461589]; Ser332 [HPRD, KEA, PhosphoSite, phosphoELM; PMID 15461589]; Thr348 [HPRD, KEA, PhosphoSite, phosphoELM; PMID 15461589]
14. NEDD4L: Ser342 [HPRD, KEA, PhosphoSite, phosphoELM; PMID 11742982, 12911626, 15328345]; Thr367 [PhosphoSite, phosphoELM]; Ser428 [KEA; PMID 11742982, 12911626, 15328345]; Ser448 [HPRD, PhosphoSite, phosphoELM]
15. PTOV1: Ser36 [PhosphoSite]; Ser53 [PhosphoSite]